Reaction: Linoleoyl-ACP (n-C18 2ACP) + 2 an oxidized ferredoxin [iron-sulfur] cluster + 2 H2O = Cis-octadec-9-enoyl-[acyl-carrier protein] (n-C18 1) + 2 a reduced ferredoxin [iron-sulfur] cluster + O2
Not balanced or not checked.
Compounds:
- Linoleoyl-ACP (n-C18 2ACP) (MNXM146580; biggM:octe_9_12_ACP)
- an oxidized ferredoxin [iron-sulfur] cluster (MNXM178; metacycM:Oxidized-ferredoxins), Fe2S2*8, charge 2, SMILES [*][*][Fe+3]1([*][*])[S-2][Fe+3]([*][*])([*][*])[S-2]1
- H2O (WATER; mnx:WATER), H2O, charge 0, SMILES [H]O[H]
- Cis-octadec-9-enoyl-[acyl-carrier protein] (n-C18 1) (MNXM147065; biggM:octe_9_ACP)
- a reduced ferredoxin [iron-sulfur] cluster (MNXM169; metacycM:Reduced-ferredoxins), Fe2S2*8, charge 1, SMILES [*][*][Fe+2]1([*][*])[S-2][Fe+3]([*][*])([*][*])[S-2]1
- O2 (MNXM735438; chebi:15379), O2, charge 0, SMILES O=O

The same reaction in each source database:
- BiGG: 2 H2O H2O + Linoleoyl-ACP (n-C18 2ACP) + 2 Oxidized ferredoxin = 2 H+ + O2 O2 + 2 Reduced ferredoxin + Cis-octadec-9-enoyl-[acyl-carrier protein] (n-C18 1)

Names: Stearoyl-CoA desaturase (delta-12 desaturase)

Source identifiers: BiGG DES_12
MetaNetX MNXR97255
